beraprost
Homo sapiens, Comparative Toxicogenomics Database, MeSH C048081

Interactions in context:
- beraprost binds to and results in increased activity of PTGIR protein (PMID 30102254)
- Endocannabinoids inhibits the reaction [beraprost binds to and results in increased activity of PTGIR protein] (PMID 30102254)
